Protein: Pdx1 (pancreatic and duodenal homeobox 1)
Species: Rattus norvegicus
Database: PhosphoSitePlus regulatory sites
Protein type: DNA-binding; Transcription factor
UniProt: P52947

Modified sites with a known effect (3):
- S66 phosphorylation: QGSPPDIsPYEVPPL | function: activity, induced; molecular association, regulation | process: transcription, induced | protein binding: p300 (induced) | PMID 15001545
- Y68 phosphorylation: SPPDISPyEVPPLAD | function: activity, induced; molecular association, regulation | process: transcription, induced | protein binding: p300 (induced) | PMID 15001545
- S268 phosphorylation: LPSGLSAsPQPSSIA | function: protein degradation | PMID 19833727
